TMEM37: innate immunity interactions
Curated in InnateDB. Organism: Homo sapiens.

TMEM37 interacts with VDR (physical association; TMEM37 dna). chromatin immunoprecipitation assay, monocyte, peripheral blood, PMID 24185200